Pathway figure: Astrocytic and microglial Ca2+ as a therapeutic target in AD
Paper: Therapeutic Strategies to Target Calcium Dysregulation in Alzheimer’s Disease. Maria Calvo-Rodriguez, et al. Cells. 2020 Nov;9(11):2513. PMC7699688, F2
Text mining of the figure suggests these Mus musculus genes: Ad, Cat, Naca

Caption: Astrocytic and microglial Ca2+ as a therapeutic target in AD. Schematic of glial Ca2+ cells dysregulation in the presence of AD pathology. In astrocytes, P2Y purinoceptors and glutamate metabotropic receptors mGluR5, when activated, cause Ca2+ increase by releasing Ca2+ from intracellular stores. As shown in red, all three receptors are upregulated in AD. In addition, cytosolic Ca2+ levels are increased in astrocytes, and they exhibit Ca2+ transients (A). In microglia, P2X receptors are upregulated in AD, thus leading to Ca2+ dysregulation. SOCE, with involves STIM and Orai, is also responsible for Ca2+ influx, specifically into the lumen of the endoplasmic reticulum (ER). This pathway is downregulated in AD (shown in blue). RyRs mediate Ca2+ efflux from the ER, a process that is upregulated in AD. Microglia also show Ca2+ dysregulation by showing cytosolic Ca2+ transients (B).
